Automatic matches of the figure's words to Homo sapiens gene names (unchecked): IRS1, RHEB, PDK1, TSC1, TSC2, PTEN

Caption: Illustration describing the regulation of mTOR complex.
Paper: Exploring the mTOR Signalling Pathway and Its Inhibitory Scope in Cancer. Suhail Ahmad Mir, et al. Pharmaceuticals (Basel). 2023 Jul;16(7):1004. PMC10384750, F3
Pathway figure: Exploring the mTOR Signalling Pathway and Its Inhibitory Scope in Cancer
